Organism: Psychromonadaceae/Aeromonadales
Source: RegPrecise 3
Regulator type: Transcription factor
Regulation mode: repressor
Genomes: Psychromonas sp. CNPT3 (1 genes); Aeromonas hydrophila subsp. hydrophila ATCC 7966 (4 genes)
Most common sites: CTAAGTTTTAGTAAAAAACAT, AAATAATTCAGTAATATATAC, GCTGATTTTAGTAAAATAATC, CTGATATTTAGTAAATGTTTA, GTTTCTTTTAGTAAAAATGCT

Regulated gene orthologs, most conserved first:
- ebgR (Evolved beta-D-galactosidase transcriptional repressor, LacI family): 2 of 2 genomes (PCNPT3_06111, AHA_0204)
- ebgA (Evolved beta-D-galactosidase, alpha subunit): 1 of 2 genomes (AHA_0205)
- ebgC (Evolved beta-D-galactosidase, beta subunit): 1 of 2 genomes (AHA_0206)
- ygjI (predicted beta-galactoside transporter, AAP family): 1 of 2 genomes (AHA_0207)

Regulog: EbgR - Psychromonadaceae/Aeromonadales
Biological process: Galactosides utilization
Effector: Beta-galactosides
Regulator family: LacI
